Electronic and Nuclear Magnetic Resonance Spectroscopic Features of the 1’4’-Iminopyrimidine Tautomeric form of Thiamin Diphosphate- a Novel Intermediate on Enzymes Requiring this Coenzyme
Electronic and Nuclear Magnetic Resonance Spectroscopic Features of the 1’4’-Iminopyrimidine Tautomeric form of Thiamin Diphosphate- a Novel Intermediate on Enzymes Requiring this Coenzyme. Ahmet T. Baykal, et al. Biochemistry. ;45(24):7522-7528. PMC2532840, S1

The notion that the 4’-aminopyrimidine group of thiamin diphosphate (ThDP) undergoes tautomerization to the 1’,4’-imino form (1’,4’-iminoThDP) during the catalytic cycle of enzymes that utilize it has gained wider acceptance since the appearance of X-ray crystal structural data (). The role and likelihood of tautomerization is suggested by two totally conserved structural features on all ThDP enzymes: (a) the V coenzyme conformation ensuring that the C2 thiazolium atom and the N4’ atom of the 4’-aminopyrimidine ring are within less than 3.5Å from each other (), potentially enabling the 1’,4’-imino tautomer to participate in proton transfers; and (b) the presence of a glutamate within hydrogen bonding distance of the N1’ atom of the 4-aminopyrimidine ring, as a potential catalyst for the tautomerization (, as exemplified with the reaction of yeast pyruvate decarboxylase, YPDC). As illustrated in the active site structure of YPDC in , the residue E51 probably carries out this function (). Chemical evidence for the importance of the 4’-aminopyrimidine moiety of ThDP in catalysis was obtained from ThDP analogues in which one or another nitrogen atom was replaced by carbon (), while a model for activation of the ring for catalysis via tautomerization by N1-protonation was suggested from our laboratories (-). Notwithstanding the attractive features of this hypothesis, until recently no direct spectroscopic or structural evidence was available on any ThDP enzymes for the presence of the 1’,4’-imino tautomer. In rapid-scan stopped flow experiments, mixing slow active-center variants of YPDC with pyruvate, a UV absorption was noticed with λmax between 300−310 nm, shown by circular dichroism (CD) experiments to correspond to a chiral enzyme-bound species (), and demonstrated with model studies to pertain to the 1,4-imino tautomer of 4-aminopyrimidine. Subsequently, the same CD band (and implied tautomer) was clearly observed when mixing methyl acetylphosphonate with either YPDC or the E1 subunit of the Escherichia coli pyruvate dehydrogenase complex (PDHc-E1) (,) or on reacting methyl benzoylphosphonate with benzoylformate decarboxylase (BFD) (). In these examples, the keto group of the substrate analog phosphonate forms a covalent adduct with the thiazolium C2 atom of ThDP, an adduct that resembles the pre-decarboxylation intermediate C2α-lactylthiamin diphosphate (LThDP in ) which cannot be decarboxylated. The reaction in each case is signaled by the appearance of a positive circular dichroism (CD) signal in the range of 300−307 nm. Research with a number of YPDC and PDHc-E1 variants prompted us to speculate that the ThDP cofactor exists as the 1’,4’-iminoThDP tautomer with each tetrahedral adduct on the pathway (). Earlier, we had reported preliminary electronic spectroscopic data on chemical models which supported assignment of the positive CD signal at 300−310 nm the 1,4-imino tautomer ().
